# Marseillevirus putative peptidoglycan peptidase
KEGG ortholog K26837
